Pathway figure: Lipid rafts/caveolae as microdomains of calcium signaling
Paper: Lipid rafts/caveolae as microdomains of calcium signaling. Biswaranjan Pani, et al. Cell Calcium. ;45(6):625-633. PMC2695836, F1

Caption: A prime signaling cascade that mediates changes in [Ca2+]cyt (cytosolic) initiates with the activation of plasma membrane (PM) receptors (ex-GPCR, G-protein coupled receptor). This leads to generation of the diffusible messenger - IP3 (inositol 1,4,5-trisphosphate) which releases the [Ca2+]ER by activating IP3R (IP3 receptor). Depletion of the ER/SR(endoplasmic/sarcoplasmic reticulum) stores induces clustering of STIM proteins (stromal interaction molecule1 and 2) and the STIM1 clusters/puncta then facilitate Ca2+ influx via the store operated Ca2+ channels. Besides this other significant Ca2+ influx routes such as, receptor operated (ROCC), voltage gated (VGCC), ligand gated (LGCC), and second messenger regulated (SMCC) calcium channels also contribute to increase in [Ca2+]cyt. Other components that are also known to regulate [Ca2+]cyt include - undefined (?) source such as Ca2+ leaks/diffusion, ER translocon and debatable components such as CIF (Ca2+ influx factor) and PM IP3R. In addition to Ca2+ buffering by proteins such as calmodulin, calreticulin etc., the steady-state levels of [Ca2+]cyt is achieved by its extrusion into cells exterior and/or by sequestration into organelles. The major components that bring about this homeostasis of Ca2+ includes Ca2+ ATPases of the PM (PMCA), ER (SERCA pump), golgi (SPCA – secretory pathway Ca2+ ATPase), nucleus (NPC - nuclear pore complex), NCX (sodium Ca2+ exchangers), VDAC (voltage dependant anion channel) and the mitochondrial uniporter. The PM Ca2+ receptor (CaR) is known to act via sensing the extracellular [Ca2+] whereas the mitochondrial permeability transition pore complex (PTP) regulates the change in mitochondrial membrane potential (Δψ) in response to mitochondrial [Ca2+]. In aggregate, the resultant increase in [Ca2+]cyt, via various PM Ca2+ channels, would engage (to list a few) a variety of short-term (ex-phosphorylation, secretion) and long-term (ex-gene regulation, proliferation, death) cellular functions thereby translating extracellular cues into observable physiological changes. Other abbreviations: RTK – receptor tyrosine kinase, PLC – phospholipase C, PIP2 – phosphatidylinositol 4,5-bisphosphate, DAG – diacylglycerol, PLN –phospholamban, NFAT (nuclear factor of activated T cells), NFkB (nuclear factor kappa-light-chain-enhancer of activated B cells).
